PCGF1-RING1A complex
Homo sapiens, CORUM

Synonyms: PCGF1-RING1 complex
Functions: protein ubiquitination
Purification: coimmunoprecipitation; chromatography technology
Reference: PMID 26151332

Subunits (2):
- RING1 (ring finger protein 1): E3 ubiquitin-protein ligase RING1
- PCGF1 (polycomb group ring finger 1): Polycomb group RING finger protein 1
